Failure in gamma-glutamyl carboxylation of  clotting factors II, VII, IX and X, Under carboxylation of clotting factors (e.g., des-gamma-carboxy prothrombin) leads to Hemostasis, Depletion from blood of fully functional carboxylated clotting factors
Key event relationship 1165, AOP-Wiki
Upstream event: Failure in gamma-glutamyl carboxylation of  clotting factors II, VII, IX and X, Under carboxylation of clotting factors (e.g., des-gamma-carboxy prothrombin)
Downstream event: Hemostasis, Depletion from blood of fully functional carboxylated clotting factors

Part of:
- Anticoagulant rodenticide inhibition of vitamin K epoxide reductase resulting coagulopathy and hemorrhage (AOP 187)